Relations of Homo sapiens GNPDA2 in Comparative Toxicogenomics Database, through Pathway Commons

GNPDA2 is affected by 4,4'-sulfonyldiphenol [PMID 34186270]; Arsenic [PMID 25304211]; CH-223191 [PMID 28655636]; Delta(9)-tetrahydrocannabinol [PMID 32272438]; N(alpha)-methyl-L-tryptophan [PMID 31054353]; aflatoxin B1 [PMID 30157460]; all-trans-retinoic acid [PMID 33167477]; benzo[a]pyrene [PMID 27901495, 30157460]; bisphenol A [PMID 31601247, 34186270]; cadmium atom [PMID 23369406]; cadmium dichloride [PMID 24527689]; clorgyline [PMID 19691856]; cyclosporin A [PMID 20106945, 25562108]; dicrotophos [PMID 28302478]; ivermectin [PMID 32959892]; leflunomide [PMID 28988120]; methyl methanesulfonate [PMID 23649840]; paracetamol [PMID 29067470, 33387578]; potassium chromate [PMID 22714537]; testosterone [PMID 33359661]; urethane [PMID 28818685]; valproic acid [PMID 29154799].